Organism: Arabidopsis thaliana
Source: AraCyc 15.0

Steps:
1. L-cysteine + hydrogen cyanide => hydrogen sulfide + 3-cyano-L-alanine + H+ (EC 4.4.1.9)
   enzyme: L-3-cyanoalanine synthase, encoded by AT5G28020.1, AT3G04940.1; evidence: computational
   enzyme: L-3-cyanoalanine synthase, encoded by AT3G61440.1; Km hydrogen cyanide 60 µM, L-cysteine 2540 µM; evidence: experimental, PMID 10889265

Genes (3): CYSD2, CYSC1, CYSD1

The pathway described above is: cyanide degradation

Identifier: P401-PWY
Pathway class: Degradation/Utilization/Assimilation - Other
Linked pathways: 3-cyano-L-alanine -> cyanide detoxification I; hydrogen cyanide -> ethylene biosynthesis I (plants)
Evidence: experimental
References: PMID 10889265, 16593463, 5784950

Summary:
General background: Cyanide is a byproduct of the biosynthesis of the plant hormone ethene. The oxidation of the immediate precursor of ethylene, i.e. 1-aminocyclopropane-1-carboxylic acid produces cyanide which is converted to β-cyanoalanine [PMID 16593463] which is channeled towards asparagine biosynthesis (see cyanide detoxification I). β-cyanoalanine has also been found to be an effective defense molecule against a variety of predators [PMID 5784950].

About the pathway: Because of the catalytic activity of β-cyanoalanine synthase cyanide does not accumulate in plants but is metabolized and directed towards the formation of L-asparagine. The enzyme catalyzing the formation of the non-protein amino acid beta-cyanoalanine from cysteine and cyanide, i.e. β-cyanoalanine synthase has been partially purified and characterized in spinach and <Arabidopsis thaliana [PMID 10889265].
